# (Fru)1 (*)2
KEGG glycan G10497

## Properties
- Composition: (Fru)1 (*)2

## Comment
- Same as: C03323 D00171

## Cross-references
- GlyTouCan: G34876VJ
